Reaction catalysed:
- NADP(+) + 2 CoA = CoA-disulfide + NADPH + H(+)
Rhea reactions: NADP(+) + 2 CoA = CoA-disulfide + NADPH + H(+) (RHEA:14705)
Cofactors recorded on its proteins: FAD (20)

Swiss-Prot proteins (20 in 20 organisms):
- Pyrococcus furiosus (strain ATCC 43587 / DSM 3638 / JCM 8422 / Vc1): nsr (Q8U1M0)
- Pyrococcus horikoshii (strain ATCC 700860 / DSM 12428 / JCM 9974 / NBRC 100139 / OT-3): PH0572 (O58308)
- Staphylococcus aureus (strain COL): cdr (Q5HHB4)
- Staphylococcus aureus (strain JH1): cdr (A6U077)
- Staphylococcus aureus (strain JH9): cdr (A5IRE8)
- Staphylococcus aureus (strain MRSA252): cdr (Q6GIB7)
- Staphylococcus aureus (strain MSSA476): cdr (Q6GAV6)
- Staphylococcus aureus (strain MW2): cdr (Q8NXE8)
- Staphylococcus aureus (strain Mu3 / ATCC 700698): cdr (A7X0I7)
- Staphylococcus aureus (strain Mu50 / ATCC 700699): cdr (Q99VC0)
- Staphylococcus aureus (strain N315): cdr (Q7A6H1)
- Staphylococcus aureus (strain NCTC 8325 / PS 47): cdr (O52582)
- Staphylococcus aureus (strain Newman): cdr (A6QFI1)
- Staphylococcus aureus (strain USA300 / TCH1516): cdr (A8Z076)
- Staphylococcus aureus (strain USA300): cdr (Q2FIA5)
- Staphylococcus aureus (strain bovine RF122 / ET3-1): cdr (Q2YWW1)
- Staphylococcus epidermidis (strain ATCC 12228 / FDA PCI 1200): cdr (Q8CPT6)
- Staphylococcus epidermidis (strain ATCC 35984 / DSM 28319 / BCRC 17069 / CCUG 31568 / BM 3577 / RP62A): cdr (Q5HQI9)
- Staphylococcus haemolyticus (strain JCSC1435): cdr (Q4L4Y7)
- Staphylococcus saprophyticus subsp. saprophyticus (strain ATCC 15305 / DSM 20229 / NCIMB 8711 / NCTC 7292 / S-41): cdr (Q49WB0)

This is EC 1.8.1.14, CoA-disulfide reductase.
Other names: CoA-disulfide reductase [NAD(P)H]; CoADR; coenzyme A disulfide reductase; NADH:CoA-disulfide oxidoreductase
Class: Oxidoreductases (EC 1.-.-.-) > Acting on a sulfur group of donors (EC 1.8.-.-) > With NAD(+) or NADP(+) as acceptor (EC 1.8.1.-)
Comments:
- Not identical with EC 1.8.1.6, EC 1.8.1.7 or EC 1.8.1.13.
- The enzyme from the bacterium Staphylococcus aureus has a strong preference for NADPH, while the bacterium Bacillus megaterium contains both NADH and NADPH-dependent enzymes.
- Formerly EC 1.6.4.10.
